One subsystem of iAF987, a genome-scale metabolic model of Geobacter metallireducens GS-15: 4 reactions and 7 genes.

1. Lactate dehydrogenase
   Dihydrolipoyl carrier protein LarG + Menaquinol 8 + 2 Pyruvate ⇌ 2 D-Lactate + Lipoyl carrier protein LarG + Menaquinone 8  (cytosol)
   Genes: (larD and larF) and larG

2. Succinyl:D-lactate coenzyme A transferase
   D-Lactate + Succinyl-CoA ⇌ Lactoyl-CoA + Succinate  (cytosol)
   Genes: ato-1 or ato-2

3. Lactoyl coA dehydratase, EC 4.2.1.54
   Lactoyl-CoA → H2O + Acrylyl CoA  (cytosol)
   Genes: Gmet_0545

4. Lactate racemase, EC 5.1.2.1
   L-Lactate ⇌ D-Lactate  (cytosol)
   Genes: larA

Genes: ato-1, ato-2, larD, larF, larG, Gmet_0545, larA

Subsystem: Anaplerotic Pathway